# lysosomal membrane ascorbate-dependent ferrireductase
KEGG ortholog K16295
Symbol: CYB561A3, CYBASC3
EC: 7.2.1.3

## Functional classification
* KEGG Orthology (KO) > Brite Hierarchies > Protein families: signaling and cellular processes > Transporters
* Enzymes > 7. Translocases > 7.2  Catalysing the translocation of inorganic cations > 7.2.1  Linked to oxidoreductase reactions > 7.2.1.3  ascorbate ferrireductase (transmembrane)
* Transporters > Other transporters > Transmembrane electron carriers

## Genes in model organisms
* Homo sapiens (human): CYB561A3
* Mus musculus (house mouse): Cyb561a3
* Rattus norvegicus (rat): Cyb561a3
* Danio rerio (zebrafish): cyb561a3a, cyb561a3b

## Cross-references
* TC: 5.B.2.1

## References
* Su D and Asard H. Three mammalian cytochromes b561 are ascorbate-dependent ferrireductases. FEBS J 273:3722-34 (2006) doi:10.1111/j.1742-4658.2006.05381.x
